Hypotaurocyamine (cpd01602) in ModelSEED biochemistry

formula C3H9N3O2S, charge 0, mass 151.0; SMILES NC(=[NH2+])NCCS(=O)[O-]; InChIKey KYRKWKDNGQIWHP-UHFFFAOYSA-N

Synonyms: 2-{[amino(iminio)methyl]amino}ethanesulfinate; 2-{[amino(iminiumyl)methyl]amino}ethane-1-sulfinate; [amino-(2-sulfoethylamino)methylene]ammonium

KEGG C02419; MetaCyc HYPOTAUROCYAMINE; ChEBI 57679

Consumed in:
- H2O + ATP + Hypotaurocyamine <=> ADP + 3 H+ + N-Phosphotaurocyamine (rxn02769, EC 2.7.3.6)
- ATP + Hypotaurocyamine <=> ADP + H+ + N-Phosphohypotaurocyamine (rxn39436, EC 2.7.3.6)